VANGL (Van gogh-like Drosophla homologs)
Signalling relations curated in SPIKE. Organism: Homo sapiens.

- Family with members: VANGL2, VANGL1
- Upstream: DVL activates (+) VANGL by physical interaction [Torban 2004, PMID 15456783]
- Downstream: VANGL activates (+) DVL by physical interaction [Wallingford 2006, PMID 16987888]
- Interacts with: DVL (IP) [PMID 15456783]; DVL1 [PMID 11780127, 15456783]; DACTs (IP) [PMID 21718540]; PRKC [PMID 21718540]